Glucuronic Acid
Rattus norvegicus, Comparative Toxicogenomics Database, MeSH D020723

Interactions in context:
- AKR1A1 protein results in increased reduction of Glucuronic Acid (PMID 29763686)

Effects on cell and tissue processes:
- [acetosulfame affects carbohydrate metabolic process] which results in decreased abundance of Glucuronic Acid, in Feces (PMID 35588986)
- [acetosulfame affects carbohydrate metabolic process] which results in decreased abundance of Glucuronic Acid, in Plasma (PMID 35588986)
